Peptidoglycan degradation in Vibrio cholerae serotype O1 (strain ATCC 39315 / El Tor Inaba N16961)

Class: Cell wall degradation

Member: Peptidoglycan DD-endopeptidase ShyA, gene shyA (VC_A0079), UniProt Q9KN86, EC 3.4.24.-
  Cofactors: Zn(2+)
  Regulation: Reduced activity in 0.5 mM EDTA and a complete loss of activity at higher EDTA concentrations (PubMed:23834664, PubMed:30782657). The effect of EDTA can be reversed by addition of 1 mM ZnCl(2) (PubMed:23834664). Conformational switching between open (catalytically active) and closed (catalytically inactive) conformation of this protein is suggested mechanism of its regulation. The signal or inducer of the conformational shift to the open form unmasking the active site is currently not understood (PubMed:32393643).
  Location: Periplasm
  Function: Cell wall peptidoglycan (PG) DD-endopeptidase essential for cell growth and elongation (PubMed:23834664, PubMed:30782657). Hydrolyzes peptide cross-links which covalently connect adjacent PG strands probably to allow insertion of new glycans and thus cell wall expansion (PubMed:23834664, PubMed:30782657). Degrades purified whole PG sacculi in vitro (PubMed:23834664, PubMed:30782657, PubMed:32393643). Releases predominantly short glycan chains from the PG (PubMed:23834664). Cleaves D,D cross-linked muropeptides specifically preferring dimeric tetrapeptide-tetrapeptide (D44) substrates and has only little activity on dimeric tetrapeptide-pentapeptide (D45) substrates (PubMed:23834664). Also converts more than 50% of tetrapeptide-tripeptide (D43) to product as well as more than 50% of D43M, which contains D-Met instead of D-Ala in the fourth position of the acceptor moiety (PubMed:23834664). Cleaves the D,D bond between diaminopimelic acid (DAP) and D-Ala of the PG substrate in vitro (PubMed:23834664). No cleavage of L,D bond connecting two DAP moieties (PubMed:23834664).
  Evidence for the pathway: experimental (PMID:23834664, PMID:30782657, PMID:32393643)
Member: Peptidoglycan DD-endopeptidase ShyB, gene shyB (VC_0503), UniProt Q9KUL5, EC 3.4.24.-
  Cofactors: Zn(2+)
  Regulation: Not inhibited by metal chelator EDTA.
  Location: Periplasm
  Function: Cell wall peptidoglycan (PG) DD-endopeptidase, which may act as a substitute for other zinc-dependent PG endopeptidases (ShyA and ShyC) during zinc starvation. Hydrolyzes peptide cross-links which covalently connect adjacent PG strands probably to allow insertion of new glycans and thus cell wall expansion. Degrades purified whole PG sacculi in vitro. It is unclear how it is able to function in low zinc environments, but that may possibly be due to binding zinc with very high affinity, utilizing an alternative metal cofactor or that it may function independently of a bound metal cofactor.
  Evidence for the pathway: experimental (PMID:30782657)
Member: Peptidoglycan DD-endopeptidase ShyC, gene shyC (VC_0630), UniProt Q9KU93, EC 3.4.24.-
  Cofactors: Zn(2+)
  Regulation: Reduced activity in 0.5 mM EDTA and a complete loss of activity at higher EDTA concentrations.
  Location: Cell inner membrane; Single-pass membrane protein; Periplasmic side
  Function: Cell wall peptidoglycan (PG) DD-endopeptidase. Hydrolyzes peptide cross-links which covalently connect adjacent PG strands probably to allow insertion of new glycans and thus cell wall expansion. Degrades purified whole PG sacculi in vitro.
  Evidence for the pathway: experimental (PMID:30782657)
